Reaction: Phosphatidylinositol(20:5(5Z,8Z,11Z,14Z,17Z)/16:1(9Z)) + ATP = 1-Phosphatidyl-1D-myo-inositol 4-phosphate(20:5(5Z,8Z,11Z,14Z,17Z)/16:1(9Z)) + ADP
Not balanced or not checked.

The same reaction in each source database:
- BiGG: ADP C10H12N5O10P2 + H+ + 1-Phosphatidyl-1D-myo-inositol 4-phosphate(20:5(5Z,8Z,11Z,14Z,17Z)/16:1(9Z)) = ATP C10H12N5O13P3 + Phosphatidylinositol(20:5(5Z,8Z,11Z,14Z,17Z)/16:1(9Z))

Names: Phosphatidylinositol 4-kinase (20:5(5Z,8Z,11Z,14Z,17Z)/16:1(9Z))

Source identifiers: BiGG PIP4K_EPA_HDE_c
MetaNetX MNXR160786
